Caption: Simplified pathway of sugar nucleotides synthesis in P. agarivorans Hao 2018. Sugar nucleotides are shown in boxes and key enzymes of each pathway are indicated in red (upregulated), blue (downregulated) and black (no significant differences).
Paper: Effect of Different Initial Fermentation pH on Exopolysaccharides Produced by Pseudoalteromonas agarivorans Hao 2018 and Identification of Key Genes Involved in Exopolysaccharide Synthesis via Transcriptome Analysis. Yuhao Ju, et al. Mar Drugs. 2022 Feb;20(2):89. PMC8877158, F7
Pathway figure: Effect of Different Initial Fermentation pH on Exopolysaccharides Produced by Pseudoalteromonas agarivorans Hao 2018 and Identification of Key Genes Involved in Exopolysaccharide Synthesis via Transcriptome Analysis
